KAT5 involvement in DNA repair via homologous recombination (Human)
GO-CAM causal activity model. Organism: Homo sapiens.
Gene products: EPC1, KAT5, MBTD1, PIAS4, PRKDC, RNF168, SENP3, TP53BP1

Steps, upstream to downstream:
1. histone H2AK15 ubiquitin ligase activity, enabled by RNF168 [PMID 27153538]
   occurs in: site of double-strand break [PMID 27153538]
   part of: double-strand break repair via nonhomologous end joining [PMID 27153538]
   provides input for step 7 (TP53BP1 histone H4K20me2 reader activity) [PMID 27153538]; step 2 (TP53BP1 ubiquitin-modified histone reader activity) [PMID 27153538]
2. ubiquitin-modified histone reader activity, enabled by TP53BP1 [PMID 32209463]
   occurs in: site of double-strand break [PMID 32209463]
   part of: double-strand break repair via nonhomologous end joining [PMID 27153538]
3. chromatin-protein adaptor activity, enabled by EPC1 [PMID 32209463]
   input: MBTD1 [PMID 32209463]
   occurs in: site of double-strand break [PMID 27153538]
   part of: double-strand break repair via homologous recombination [PMID 27153538]
   directly positively regulates (+) step 4 (MBTD1 NuA4 histone acetyltransferase complex binding) [PMID 32209463]
4. NuA4 histone acetyltransferase complex binding, enabled by MBTD1 [PMID 32209463]
   input: NuA4 histone acetyltransferase complex [PMID 32209463]
   occurs in: site of double-strand break [PMID 32209463]
   part of: double-strand break repair via homologous recombination [PMID 32209463]
   directly positively regulates (+) step 5 (MBTD1 histone H4K20me2 reader activity) [PMID 32209463]
5. histone H4K20me2 reader activity, enabled by MBTD1 [PMID 27153538]
   occurs in: site of double-strand break [PMID 27153538]
   part of: double-strand break repair via homologous recombination [PMID 27153538]
   removes input for (-) step 7 (TP53BP1 histone H4K20me2 reader activity) [PMID 27153538]
6. histone H2A acetyltransferase activity, enabled by KAT5 [PMID 27153538]
   occurs in: site of double-strand break [PMID 27153538]
   part of: double-strand break repair via homologous recombination [PMID 27153538]
   removes input for (-) step 7 (TP53BP1 histone H4K20me2 reader activity) [PMID 27153538]
7. histone H4K20me2 reader activity, enabled by TP53BP1 [PMID 27153538]
   occurs in: site of double-strand break [PMID 27153538]
   part of: double-strand break repair via nonhomologous end joining [PMID 27153538]
8. SUMO ligase activity, enabled by PIAS4 [PMID 32832608]
   input: KAT5 [PMID 32832608]
   part of: positive regulation of double-strand break repair via homologous recombination [PMID 32832608]
   directly negatively regulates (-) step 10 (KAT5 protein binding) [PMID 32832608]
9. cysteine-type peptidase activity, enabled by SENP3 [PMID 32832608]
   input: KAT5 [PMID 32832608]
   part of: negative regulation of double-strand break repair via homologous recombination [PMID 32832608]
   directly positively regulates (+) step 10 (KAT5 protein binding) [PMID 32832608]
10. protein binding, enabled by KAT5 [PMID 32832608]
   input: PRKDC [PMID 32832608]
   part of: negative regulation of double-strand break repair via homologous recombination [PMID 32832608]